A KEGG ortholog group

## Pathways
  Two-component system (map02020)
  Biofilm formation - Pseudomonas aeruginosa (map02025)

## Functional classification
  KEGG Orthology (KO) > Brite Hierarchies > Protein families: metabolism > Protein kinases
  KEGG Orthology (KO) > Brite Hierarchies > Protein families: signaling and cellular processes > Two-component system
  Protein kinases > Histidine kinases > CheA family [OT]
  Two-component system > CheA family > WspE-WspRF (chemosensory)

The ortholog described above: two-component system, chemotaxis family, sensor histidine kinase and response regulator WspE
KEGG ortholog K13490
Symbol: wspE

## Genes in model organisms
  Pseudomonas aeruginosa PAO1: wspE

## Cross-references
  COG: COG0643 COG0784
  GO: 0000155 0000156

## References
  Guvener ZT and Harwood CS. Subcellular location characteristics of the Pseudomonas aeruginosa GGDEF protein, WspR, indicate that it produces cyclic-di-GMP in response to growth on surfaces. Mol Microbiol 66:1459-73 (2007) doi:10.1111/j.1365-2958.2007.06008.x
  Bantinaki E et al. Adaptive divergence in experimental populations of Pseudomonas fluorescens. III. Mutational origins of wrinkly spreader diversity. Genetics 176:441-53 (2007) doi:10.1534/genetics.106.069906
  Hickman JW et al. A chemosensory system that regulates biofilm formation through modulation of cyclic diguanylate levels. Proc Natl Acad Sci U S A 102:14422-7 (2005) doi:10.1073/pnas.0507170102
